MNXR102493: Phosphoenolpyruvate transport in via proton symport

Reaction: PMF (MNXM01) [side 1] + phosphoenolpyruvate (MNXM73) [side 1] = PMF (MNXM01) [side 2] + phosphoenolpyruvate (MNXM73) [side 2]
Mass and charge balanced. Transport between compartments.
Compounds:
- PMF (MNXM01; mnx:PMF), H, charge 1, SMILES [H+]
- phosphoenolpyruvate (MNXM73; chebi:58702), C3H2O6P, charge -3, SMILES C=C(OP(=O)([O-])[O-])C(=O)[O-]

The same reaction in each source database:
- BiGG PEPt6 (Phosphoenolpyruvate transport in via proton symport): H+ [cytosol] + Phosphoenolpyruvate [cytosol] = H+ [extracellular] + Phosphoenolpyruvate [extracellular]
- ModelSEED rxn05630 (TRANS-RXNAVI-27529.ce; Phosphoenolpyruvate transport in via proton symport; phosphoenolpyruvate transport): Phosphoenolpyruvate [outside] + H+ [outside] = Phosphoenolpyruvate [inside] + H+ [inside]
- ModelSEED rxn30295 (Phosphoenolpyruvate transport in via proton symport (extracellular to periplasm); PEPt6ex; Phosphoenolpyruvate transport in via proton symport; TRANS-RXNAVI-27529.ce; phosphoenolpyruvate transport): Phosphoenolpyruvate [inside] + H+ [inside] = Phosphoenolpyruvate [outside] + H+ [outside]
- ModelSEED rxn30296 (Phosphoenolpyruvate transport in via proton symport (periplasm); PEPt6pp; Phosphoenolpyruvate transport in via proton symport; TRANS-RXNAVI-27529.ce; phosphoenolpyruvate transport): Phosphoenolpyruvate [outside] + H+ [outside] = Phosphoenolpyruvate [inside] + H+ [inside]
- ModelSEED rxn34256 (phosphoenolpyruvate transport, chloroplast; Phosphoenolpyruvate transport in via proton symport; R_PEPth; TRANS-RXNAVI-27529.ce; phosphoenolpyruvate transport): Phosphoenolpyruvate [inside] + H+ [inside] = Phosphoenolpyruvate [outside] + H+ [outside]
